motilin receptor
Class: G protein-coupled receptor
Family: Motilin receptor
Genes: human MLNR

Ligands:
1. Endogenous: motilin [MLN|MLN] (agonist, full agonist; pKi 8.4-8.7; human; PMID 15677347, 11461914, 11781320, 16531413)
2. Approved drug: azithromycin (agonist, full agonist; pEC50 5.5; human; PMID 23190027)
3. Approved drug: erythromycin (agonist, full agonist; pIC50 5.5-6.5; human; PMID 10381885, 15764739)
4. Approved drug: roxithromycin (agonist, full agonist; pIC50 6.2; human; PMID 10381885)
5. DS-3801b free base (agonist; pEC50 8.3; human; PMID 35051575)
6. EM-523 (agonist, full agonist; pIC50 6.6; human; PMID 15764739)
7. KOS1326 (agonist, full agonist; pIC50 7.2; human; PMID 15764739)
8. ME36 (agonist, full agonist; pIC50 4.7; human; PMID 15764739)
9. ME4 (agonist, full agonist; pIC50 6.3; human; PMID 15764739)
10. ME67 (agonist, full agonist; pIC50 6.5; human; PMID 15764739)
11. [D-Bpa5,Ile13]motilin (human) (agonist, full agonist; pKi 6.4; human; PMID 15677347)
12. [L-Bpa5,Ile13]motilin (human) (agonist, full agonist; pKi 7.3; human; PMID 15677347)
13. [125I]motilin (human) (agonist, full agonist; pKd 10.0; human; PMID 10381885)
14. [Bpa1,Ile13]motilin (human) (agonist, full agonist; pKi 7.9; human; PMID 11461914)
15. [Leu13]motilin (human) (agonist, full agonist; pIC50 9.0; human; PMID 10381885)
16. [Phe3,Leu13]motilin (human) (agonist, full agonist; pIC50 8.9; human; PMID 10381885)
17. [nLeu13,Glu14]motilin (human) (agonist, full agonist; pIC50 9.5; human; PMID 10381885)
18. alemcinal (agonist, full agonist; pIC50 7.2; human; PMID 15764739)
19. camicinal (agonist, full agonist, selective; pEC50 7.9; human; PMID 19374732, 25341626)
20. mitemcinal (agonist, full agonist, selective; pEC50 7.5-7.8; rabbit; PMID 17183187)
21. mitemcinal (agonist, full agonist, selective; pIC50 8.1-8.2; rabbit; PMID 10081621)
22. motilin [MLN] (agonist, full agonist; pIC50 9.3; human; PMID 10381885)
23. motilin [MLN] (agonist, full agonist; pIC50 9.7; human; PMID 10381885)
24. motilin-(1-11) (human) (agonist, full agonist; pIC50 6.8; human; PMID 10381885)
25. motilin-(1-12) (human) (agonist, full agonist; pIC50 9.0; human; PMID 10381885)
26. motilin-(1-13) (human) (agonist, full agonist; pIC50 9.5; human; PMID 10381885)
27. motilin-(1-19) (human) (agonist, full agonist; pIC50 9.5; human; PMID 10381885)
28. motilin-(2-22) (human) (agonist, full agonist; pIC50 7.5; human; PMID 10381885)
29. GM-109 (antagonist, selective; pIC50 8.0; rabbit; PMID 11806718)
30. GM-109 (antagonist, selective; pA2 7.2-7.5; rabbit; PMID 10081621, 7752063)
31. MA-2029 (antagonist, selective; pA2 9.2; human; PMID 18164286)
32. OHM-11526 (antagonist; human; PMID 9277420)